Curated chemical-gene interactions, Comparative Toxicogenomics Database
Organism: Homo sapiens

The compound results in increased expression of protein:
- CD86 (PMID 19665512)
- ICAM1 (PMID 11698162)

The compound results in increased secretion of protein:
- CXCL8 (PMID 18494145)

Interactions in context:
- [the compound co-treated with Glutathione] binds to and results in increased metabolism of ALB protein (PMID 23791970)
- SB 203580 affects the reaction [the compound results in increased secretion of CXCL8 protein] (PMID 18494145)
- GSTM1 protein polymorphism results in increased susceptibility to the compound (PMID 11927838)
- NAT1 protein polymorphism results in increased susceptibility to the compound (PMID 11927838)
- NAT2 protein polymorphism results in increased susceptibility to the compound (PMID 11927838)

Compound: 4,4'-diphenylmethane diisocyanate (MeSH C005969)
